# 3,6-anhydro-L-galactonate cycloisomerase
EC 5.5.1.25
Class: Isomerases > Intramolecular lyases > Intramolecular lyases (only sub-subclass identified to date)
Systematic name: 3,6-anhydro-L-galactonate lyase (ring-opening)
Also called: 3,6-anhydro-alpha-L-galactonate lyase (ring-opening); 3,6-anhydro-alpha-L-galactonate cycloisomerase

## Reaction
  3,6-anhydro-L-galactonate = 2-dehydro-3-deoxy-L-galactonate

## Reactions in KEGG
  3,6-Anhydro-L-galactonate <=> 2-Dehydro-3-deoxy-L-galactonate (R10900)

## Substrates
  3,6-anhydro-L-galactonate

## Products
  2-dehydro-3-deoxy-L-galactonate

## Pathways
  Pentose and glucuronate interconversions (ec00040)
  Microbial metabolism in diverse environments (ec01120)

## Comment
  The enzyme, characterized from the marine bacteria Vibrio sp. EJY3 and Postechiella marina M091, is involved in a degradation pathway for 3,6-anhydro-alpha-L-galactopyranose, a major component of the polysaccharides of red macroalgae.

## Orthologs
  3,6-anhydro-L-galactonate cycloisomerase (aci, K20549)

## History
  EC 5.5.1.25 created 2014, modified 2015

## References
  Yun EJ et al. The novel catabolic pathway of 3,6-anhydro-L-galactose, the main component of red macroalgae, in a marine bacterium. Environ Microbiol 17:1677-88 (2015) PMID:25156229
  Lee SB et al. Metabolic pathway of 3,6-anhydro-L-galactose in agar-degrading microorganisms. Biotechnol Bioprocess Eng 19:866-878 (2014)
